Organism: Homo sapiens
Source: Exocarta, tissue

Members (11):
1. ACHE, ACTB, BSG, CANX, CD63, CD81, CD9, LAMP1, PDCD6IP, SDCBP, SLC3A2

Category: Cervical cancer cells